Valine,Leucine and Isoleucine degradation ( Valine,Leucine and Isoleucine degradation )

Organism: Homo sapiens
Source: INOH (Pathway Commons 12) IEV_0001454; GO: L-isoleucine catabolic process (GO:0006550), L-valine catabolic process (GO:0006574), L-leucine catabolic process (GO:0006552)

Child pathways:
- (S)-3-Hydroxy-3-methyl-glutaryl-CoA = Acetyl-CoA + Acetoacetic acid ( Valine,Leucine and Isoleucine degradation ) (followed by: )
- 3-Methyl-butanoyl-CoA + Acceptor = 3-Methylbut-2-enoyl-CoA + Reduced acceptor ( Valine,Leucine and Isoleucine degradation ) (followed by: )
- NAD+ + (S)-3-Hydroxy-2-methyl-butanoyl-CoA = NADH + 2-Methyl-3-acetoacetyl-CoA ( Valine,Leucine and Isoleucine degradation ) (followed by: )
- (S)-3-Hydroxy-3-methyl-glutaryl-CoA = 3-Methyl-glutaconyl-CoA + H2O ( Valine,Leucine and Isoleucine degradation ) (followed by: )
- NAD+ + (S)-3-Hydroxy-2-methyl-propanoic acid = NADH + (S)-Methyl-malonate semialdehyde ( Valine,Leucine and Isoleucine degradation ) (followed by: )
- 2-Oxo-glutaric acid + L-Leucine = L-Glutamic acid + 4-Methyl-2-oxo-pentanoic acid ( Valine,Leucine and Isoleucine degradation )
- 2-Methyl-propanoyl-CoA + Acceptor = 2-Methylprop-2-enoyl-CoA + Reduced acceptor ( Valine,Leucine and Isoleucine degradation )
- 2-Methyl-butanoyl-CoA + Acceptor = 2-Methylbut-2-enoyl-CoA + Reduced acceptor ( Valine,Leucine and Isoleucine degradation )
- 2-Oxo-glutaric acid + L-Valine = L-Glutamic acid + 3-Methyl-2-oxo-butanoic acid ( Valine,Leucine and Isoleucine degradation )
- 2-Methyl-propanoyl-CoA + Acceptor = 2-Methylprop-2-enoyl-CoA + Reduced acceptor ( Valine,Leucine and Isoleucine degradation )
- 3-Hydroxy-isopentyl-CoA = 3-Methylbut-2-enoyl-CoA + H2O ( Valine,Leucine and Isoleucine degradation )
- Succinyl-CoA + Acetoacetic acid = Succinic acid + Acetoacetyl-CoA ( Valine,Leucine and Isoleucine degradation )
- 2-Methyl-butanoyl-CoA + Acceptor = 2-Methylbut-2-enoyl-CoA + Reduced acceptor ( Valine,Leucine and Isoleucine degradation )
- 2-Oxo-glutaric acid + L-Isoleucine = L-Glutamic acid + (R)-2-Oxo-3-methyl-pentanoic acid ( Valine,Leucine and Isoleucine degradation )
- (S)-3-Hydroxy-2-methyl-propanoyl-CoA = 2-Methylprop-2-enoyl-CoA + H2O ( Valine,Leucine and Isoleucine degradation )
- (S)-3-Hydroxy-2-methyl-butanoyl-CoA = 2-Methylbut-2-enoyl-CoA + H2O ( Valine,Leucine and Isoleucine degradation )

Steps, following the curated links (steps without a link are placed after those that make their inputs):

Reaction 1: Oxidation/reduction
3-Methyl-butanoyl-CoA + Acceptor => Reduced acceptor + 3-Methylbut-2-enoyl-CoA
Location: cell
Catalyst: IVD
Where:
  3-Methyl-butanoyl-CoA = isovaleryl-CoA
  Reduced acceptor = hydrogen donor
Followed by: step 2

Reaction 2: Ligation
3-Methylbut-2-enoyl-CoA + ATP + CO2 + H2O => Orthophosphate + 3-Methyl-glutaconyl-CoA + ADP
Location: cell
Catalyst: MCCC1 | MCCC2
Where:
  3-Methyl-glutaconyl-CoA = trans-3-methylglutaconyl-CoA

Reaction 3: Transference
2-Methyl-3-acetoacetyl-CoA + CoA => Propanoyl-CoA + Acetyl-CoA
Location: cell
Catalyst: ACAA1 | ACAA2 | HADHB
Where:
  2-Methyl-3-acetoacetyl-CoA = 2-methylacetoacetyl-CoA
  CoA = coenzyme A
  Propanoyl-CoA = propionyl-CoA

Reaction 4: Transference
CoA + (S)-3-Hydroxy-3-methyl-glutaryl-CoA => Acetoacetyl-CoA + Acetyl-CoA
Location: cell
Catalyst: HMGCS1 | HMGCS2
Where:
  (S)-3-Hydroxy-3-methyl-glutaryl-CoA = (3S)-3-hydroxy-3-methylglutaryl-CoA

Reaction 5: Oxidation/reduction
NAD+ + (S)-Methyl-malonate semialdehyde + H2O => Methyl-malonic acid + NADH
Location: cell
Catalyst: ALDH3A2 | ALDH2 | ALDH7A1 | ALDH1B1 | ALDH1A2 | ALDH1A1 | ALDH9A1
Where:
  (S)-Methyl-malonate semialdehyde = (S)-methylmalonaldehydic acid

Reaction 6: Oxidation/reduction
(S)-Methyl-malonate semialdehyde + NADH => (S)-3-Hydroxy-2-methyl-propanoic acid + NAD+
Location: cell
Catalyst: HIBADH

Genes (sub-pathways included) (29): ACAA1, ACAA2, ACAD11, ACADM, ACADS, ALDH1A1, ALDH1A2, ALDH1B1, ALDH2, ALDH3A2, ALDH7A1, ALDH9A1, AUH, BCAT1, BCAT2, ECHS1, EHHADH, HADH, HADHA, HADHB, HIBADH, HMGCL, HMGCS1, HMGCS2, HSD17B10, IVD, MCCC1, MCCC2, OXCT1